Organism: Homo sapiens
Source: Surfaceome, subclasses

Members (4):
- TENM1, TENM2, TENM3, TENM4

Category: Other;Teneurin